Caption: A schematic of the effect of electro-acupuncture on the brain-derived neurotrophic factor (BDNF)-tyrosine kinase receptor B (TrkB) pathway in the spinal cord. After peripheral nerve injury, spinal microglia could transform from a quiescent state into an activated state, which activated the BDNF-TrkB signalling pathway and maintained the pathophysiological processes. Electro-acupuncture (EA) could relieve neuropathic pain by inhibiting the activation of spinal microglia and disrupting the BDNF-TrkB signalling pathway.
Paper: Effect of electro-acupuncture on the BDNF-TrkB pathway in the spinal cord of CCI rats. Wen-Zhan Tu, et al. Int J Mol Med. 2018 Jun;41(6):3307-3315. PMC5881805, F7
Pathway figure: A schematic of the effect of electro-acupuncture on the brain-derived neurotrophic factor (BDNF)-tyrosine kinase receptor B (TrkB) pathway in the spinal cord
